Organism: Mycobacterium tuberculosis (strain ATCC 35801 / TMC 107 / Erdman)

Sub-pathway: (S)-malate from isocitrate
Step 1 of 2: Isocitrate lyase 2, gene aceAb (ERDMAN_2108), UniProt H8F3R6, EC 4.1.3.1, 4.1.3.30
  D-threo-isocitrate = glyoxylate + succinate [RHEA:13245] PMID:16689789
  (2S,3R)-3-hydroxybutane-1,2,3-tricarboxylate = pyruvate + succinate [RHEA:16809] PMID:16689789
  Cofactors: Mg(2+)
  Function: Involved in the persistence and virulence of M.tuberculosis. Catalyzes the reversible formation of succinate and glyoxylate from isocitrate, a key step of the glyoxylate cycle, which operates as an anaplerotic route for replenishing the tricarboxylic acid cycle during growth on fatty acid substrates. It also catalyzes the formation of pyruvate and succinate from 2-methylisocitrate, a key step in the methylcitrate cycle (propionate degradation route).
  Evidence for the pathway: curator inference (PMID:16689789)
Step 1 of 2: Isocitrate lyase 1, gene icl1 (ERDMAN_0512), UniProt H8EVV4, EC 4.1.3.1, 4.1.3.30
  D-threo-isocitrate = glyoxylate + succinate [RHEA:13245] PMID:16689789
  (2S,3R)-3-hydroxybutane-1,2,3-tricarboxylate = pyruvate + succinate [RHEA:16809] PMID:16689789
  Cofactors: Mg(2+)
  Function: Involved in the persistence and virulence of M.tuberculosis. Catalyzes the reversible formation of succinate and glyoxylate from isocitrate, a key step of the glyoxylate cycle, which operates as an anaplerotic route for replenishing the tricarboxylic acid cycle during growth on fatty acid substrates. It also catalyzes the formation of pyruvate and succinate from 2-methylisocitrate, a key step in the methylcitrate cycle (propionate degradation route).
  Evidence for the pathway: curator inference (PMID:16689789)

Pathway: glyoxylate cycle (carbohydrate metabolism) in Mycobacterium tuberculosis (strain ATCC 35801 / TMC 107 / Erdman).
